Signaling by Fibroblast growth factor
Organism: Homo sapiens
Source: CellPhoneDB v5

Ligand -> receptor pairs (+ joins subunits):
1. FGF10 -> FGFR2 (ligand-receptor; PMID 25772309)
2. FGF17 -> FGFR3 (ligand-receptor; PMID 27458533, 25772309)
3. FGF19 -> FGFR4+KLB (ligand-receptor; PMID 25772309)
4. FGF1 -> FGFR1 (ligand-receptor)
5. FGF1 -> FGFR2 (ligand-receptor; PMID 27458533)
6. FGF1 -> FGFR4 (ligand-receptor; PMID 25772309)
7. FGF1 -> FGFR3 (ligand-receptor; PMID 27458533)
8. FGF1 -> ITGAV+ITGB3 (ligand-receptor)
9. FGF4 -> FGFR1 (ligand-receptor; PMID 27458533, 25772309)
10. FGF2 -> FGFR1 (ligand-receptor)
11. FGF2 -> FGFR2 (ligand-receptor)
12. FGF2 -> FGFR4 (ligand-receptor)
13. FGF2 -> FGFR3 (ligand-receptor)
14. FGF2 -> ITGAV+ITGB3 (ligand-receptor)
15. FGF6 -> FGFR1 (ligand-receptor; PMID 27458533, 25772309)
16. FGF3 -> FGFR2 (ligand-receptor; PMID 25772309)
17. FGF5 -> FGFR1 (ligand-receptor; PMID 27458533, 25772309)
18. NCAM1 -> FGFR1 (ligand-receptor; PMID 12791257)
19. FGF7 -> FGFR2 (ligand-receptor; PMID 25772309)
20. FGF9 -> FGFR3 (ligand-receptor; PMID 27458533, 25772309)
21. FGF8 -> FGFR3 (ligand-receptor; PMID 27458533, 25772309)
22. FGL1 -> LAG3 (ligand-receptor)
23. FGF23 -> FGFR1+KL (ligand-receptor; PMID 25772309)
24. FGF22 -> FGFR2 (ligand-receptor; PMID 25772309)
25. FGF20 -> FGFR3 (ligand-receptor; PMID 25772309)
26. FGF21 -> FGFR4+KLB (ligand-receptor; PMID 25772309)

Ligand-side genes: FGF1 (Fibroblast growth factor 1); FGF10 (Fibroblast growth factor 10); FGF17 (Fibroblast growth factor 17); FGF19 (Fibroblast growth factor 19); FGF2 (Fibroblast growth factor 2); FGF20 (Fibroblast growth factor 20); FGF21 (Fibroblast growth factor 21); FGF22 (Fibroblast growth factor 22); FGF23 (Fibroblast growth factor 23); FGF3 (Fibroblast growth factor 3); FGF4 (Fibroblast growth factor 4); FGF5 (Fibroblast growth factor 5); FGF6 (Fibroblast growth factor 6); FGF7 (Fibroblast growth factor 7); FGF8 (Fibroblast growth factor 8); FGF9 (Fibroblast growth factor 9); FGL1 (Fibrinogen-like protein 1); NCAM1 (Neural cell adhesion molecule 1)
Receptor genes: FGFR1 (Fibroblast growth factor receptor 1); FGFR2 (Fibroblast growth factor receptor 2); FGFR3 (Fibroblast growth factor receptor 3); FGFR4 (Fibroblast growth factor receptor 4); ITGAV (Integrin alpha-V); ITGB3 (Integrin beta-3); KL (Klotho); KLB (Beta-klotho); LAG3 (Lymphocyte activation gene 3 protein)